A KEGG ortholog group

[Pathways]
- ATP-dependent chromatin remodeling (map03082)

[Functional classification]
- KEGG Orthology (KO) > Brite Hierarchies > Protein families: genetic information processing > Chromosome and associated proteins
- Chromosome and associated proteins > Eukaryotic type > Chromatin remodeling factors > INO80 complex
- Chromosome and associated proteins > Eukaryotic type > Chromatin remodeling factors > INO80 complex (yeast)

The ortholog described above: actin-related protein 5
KEGG ortholog K11672
Symbol: ACTR5, ARP5, INO80M

[Genes in model organisms]
- Homo sapiens (human): ACTR5
- Mus musculus (house mouse): Actr5
- Drosophila melanogaster (fruit fly): Arp5
- Saccharomyces cerevisiae (budding yeast): ARP5
- Arabidopsis thaliana (thale cress): ARP5
- Rattus norvegicus (rat): Actr5
- Danio rerio (zebrafish): actr5
- Schizosaccharomyces pombe (fission yeast): arp5
- Oryza sativa japonica (Japanese rice): 107275681

[References]
- Kitayama K et al. The human actin-related protein hArp5: nucleo-cytoplasmic shuttling and involvement in DNA repair. Exp Cell Res 315:206-17 (2009) doi:10.1016/j.yexcr.2008.10.028
